CLIP‐170 controlling Met RTK recycling in migrating cells
CLIP‐170 spatially modulates receptor tyrosine kinase recycling to coordinate cell migration. Kossay Zaoui, et al. Traffic. 2019 Mar;20(3):187-201. PMC6519375, F7

Hypothetical model of CLIP‐170 controlling Met RTK recycling in migrating cells. Upon HGF stimulation, Met is rapidly internalized (1) and undergoes endocytosis (2). The interaction of the C‐C domain of CLIP‐170 with the GAT domain of the adaptor GGA3 binds Met and leads to the anchoring of this complex at the growing plus‐ends of MTs (3). Met is sorted towards a direct (fast) pathway which depends on Rab4 GTPase (4) and recycled back to the cell surface by a microtubule‐based transport (5). Taken together, the efficient Met delivery allows the cells to dynamically modulate their adhesions and signaling, allowing efficient cell migration (6)

Possible Homo sapiens genes, matched automatically to the figure's text: HGF, GGA3, CAT
